MNXR191664: reaction in the MetaNetX namespace

Reaction: 7,8-dihydroxy-3,4,15-triacetoxyscirpenol (MNXM1106928) = 3,4,15-triacetylnivalenol (MNXM1368542)
Not balanced or not checked.
Compounds:
- 7,8-dihydroxy-3,4,15-triacetoxyscirpenol (MNXM1106928; metacycM:CPD-18424), C21H28O10, charge 0, SMILES CC(=O)OC[C@]12[C@H](O)[C@H](O)C(C)=C[C@H]1O[C@@H]1[C@H](OC(C)=O)[C@@H](OC(C)=O)[C@@]2(C)C12CO2
- 3,4,15-triacetylnivalenol (MNXM1368542; metacycM:CPD-18423), C21H26O10, charge 0, SMILES CC(=O)OC[C@]12[C@H](O)C(=O)C(C)=C[C@H]1O[C@@H]1[C@H](OC(C)=O)[C@@H](OC(C)=O)[C@@]2(C)C12CO2

The same reaction in each source database:
- MetaCyc RXN-17050: 7,8-dihydroxy-3,4,15-triacetoxyscirpenol => 3,4,15-triacetylnivalenol
